Cyanates
Homo sapiens, Comparative Toxicogenomics Database, MeSH D003485

Interactions in context:
- CTNNA3 SNP results in increased susceptibility to Cyanates (PMID 22977168)
